Metals, Heavy
Carassius carassius, Comparative Toxicogenomics Database, MeSH D019216

Metals, Heavy results in increased expression of protein:
- MT2 (PMID 16720298)
